TRPM6
Class: voltage-gated ion channel
Family: Transient Receptor Potential channels (TRP); ChaK subfamily
Genes: human TRPM6; mouse Trpm6; rat Trpm6

Ligands:
- Endogenous: H+ (activator, potentiation, non-selective; human; μM range)
- Endogenous: Mg2+ (activator, non-selective; human)
- Endogenous: Ca2+ (channel blocker, non-selective; pIC50 5.3-5.3; human; inward current mediated by monovalent cations is blocked)
- Endogenous: Mg2+ (channel blocker, antagonist; pIC50 3.3; human; PMID 14576148)
- Endogenous: Mg2+ (channel blocker, non-selective; pIC50 5.5-6.0; human; inward current mediated by monovalent cations is blocked)
- 2-APB (activator, agonist, non-selective; pEC50 3.4-3.7; human; Potentiation; PMID 16636202)
- ruthenium red (channel blocker, antagonist; human; PMID 14576148)
- ruthenium red (channel blocker, non-selective; pIC50 7.0; human)

Rank order of potency: constitutively active, activated by reduction of intracellular Mg2+ (Human)